Pathway figure: Analysis of Protein–Protein Interactions Identifies NECTIN2 as a Target of N,N-Bis (5-Ethyl-2-hydroxybenzyl) Methylamine for Inhibition of Lung Cancer Metastasis
Paper: Analysis of Protein–Protein Interactions Identifies NECTIN2 as a Target of N,N-Bis (5-Ethyl-2-hydroxybenzyl) Methylamine for Inhibition of Lung Cancer Metastasis. SUNISA THONGSOM, et al. Cancer Genomics Proteomics. 2022 Sep-Oct;19(5):624-635. PMC9353721, F4
Text mining of the figure suggests these Homo sapiens genes: INSR, LMO7, FER, FYN, RHOA, SMAD4, OTP, CDC42, NLK

Caption: Effect of N,N-bis (5-ethyl-2-hydroxybenzyl) methylamine (EMD) on proteins related to cell migration through the adherens junction from Kyoto Encyclopedia of Genes and Genomes Pathway Database. The red box represents the upstream target of EMD including nectin cell adhesion molecule 2 (NECTIN2) and SRC proto-oncogene, non-receptor tyrosine kinase (SRC). Some of the downstream effectors regulated by NECTIN2 via SRC signaling are included in this map, such as β-catenin, cadherin, tight junction protein 1 (TJP1; ZO-1), snail family transcriptional repressor 1 (SNAI1; SNAIL), and snail family transcriptional repressor 2 (SNAI2; SLUG).
